Polysorbate 20 Drug Metabolism Action Pathway (PW146282)

Organism: Homo sapiens
Category: Drug Action

Compounds and other labels in the diagram:
Polysorbate 20